prostaglandin-E2 9-reductase
EC 1.1.1.189
Class: Oxidoreductases > Acting on the CH-OH group of donors > With NAD+ or NADP+ as acceptor
Systematic name: (5Z,13E)-(15S)-9alpha,11alpha,15-trihydroxyprosta-5,13-dienoate:NADP+ 9-oxidoreductase
Also called: PGE2-9-OR; reductase, 15-hydroxy-9-oxoprostaglandin; 9-keto-prostaglandin E2 reductase; 9-ketoprostaglandin reductase; PGE-9-ketoreductase; PGE2 9-oxoreductase; PGE2-9-ketoreductase; prostaglandin 9-ketoreductase; prostaglandin E 9-ketoreductase; prostaglandin E2-9-oxoreductase

Reaction
* (5Z,13E)-(15S)-9alpha,11alpha,15-trihydroxyprosta-5,13-dienoate + NADP+ = (5Z,13E)-(15S)-11alpha,15-dihydroxy-9-oxoprosta-5,13-dienoate + NADPH + H+

Reactions in KEGG
* Prostaglandin F2alpha + NADP+ <=> Prostaglandin E2 + NADPH + H+ (R02581)

Substrates
* (5Z,13E)-(15S)-9alpha,11alpha,15-trihydroxyprosta-5,13-dienoate; NADP+

Products
* (5Z,13E)-(15S)-11alpha,15-dihydroxy-9-oxoprosta-5,13-dienoate; NADPH; H+

Pathways
* Arachidonic acid metabolism (map00590)
* Metabolic pathways (map01100)

Comment
* Reduces prostaglandin E2 to prostaglandin F2alpha. A number of other 9-oxo- and 15-oxo-prostaglandin derivatives can also be reduced to the corresponding hydroxy compounds. May be identical with EC 1.1.1.197 15-hydroxyprostaglandin dehydrogenase (NADP+).

Orthologs
* carbonyl reductase 1 (CBR1, K00079): human CBR1; Arabidopsis AT3G59710, AT5G51030, AT5G61830

History
* EC 1.1.1.189 created 1984, modified 1989

References
* Lee SC and Levine L. Purification and regulatory properties of chicken heart prostaglandin E 9-ketoreductase. J Biol Chem 250:4549-55 (1975) PMID:166995
* Schlegel W et al. Purification of prostaglandin E2-9-oxoreductase from human decidua vera. FEBS Lett 171:141-4 (1984) PMID:6586494
* Tai HH and Yuan B. Purification and assay of 9-hydroxyprostaglandin dehydrogenase from rat kidney. Methods Enzymol 86:113-7 (1982) PMID:7132747
* Watkins JD and Jarabak J. The effect of NaCl intake on 9-ketoprostaglandin reductase activity in the rabbit kidney. Prostaglandins 30:335-49 (1985) PMID:3901124
